EC 1.1.1.217: benzyl-2-methyl-hydroxybutyrate dehydrogenase

Other names: benzyl 2-methyl-3-hydroxybutyrate dehydrogenase
Class: Oxidoreductases (EC 1.-.-.-) > Acting on the CH-OH group of donors (EC 1.1.-.-) > With NAD(+) or NADP(+) as acceptor (EC 1.1.1.-)
Reaction catalysed:
- benzyl (2R,3S)-2-methyl-3-hydroxybutanoate + NADP(+) = benzyl 2-methyl-3-oxobutanoate + NADPH + H(+)
Rhea reactions: benzyl (2R,3S)-2-methyl-3-hydroxybutanoate + NADP(+) = benzyl 2-methyl-3-oxobutanoate + NADPH + H(+) (RHEA:16405)
Comments:
- Also acts on benzyl (2S,3S)-2-methyl-3-hydroxybutanoate; otherwise highly specific.
